Left side:
- 2-dehydro-3-deoxy-D-galactonate: CHEBI:57989; formula C6H9O6, charge -1; SMILES O=C([O-])C(=O)C[C@@H](O)[C@H](O)CO
Right side:
- D-glyceraldehyde: CHEBI:17378; formula C3H6O3, charge 0; SMILES O=C[C@H](O)CO
- pyruvate: CHEBI:15361; formula C3H3O3, charge -1; SMILES CC(=O)C(=O)[O-]
Reaction SMILES (left to right): O=C([O-])C(=O)C[C@@H](O)[C@H](O)CO>>[H]C(=O)[C@H](O)CO.CC(=O)C(=O)[O-]
Status: approved, chemically balanced.

Enzymes curated in Swiss-Prot (1 proteins, 1 organisms):
- Picrophilus torridus (strain ATCC 700027 / DSM 9790 / JCM 10055 / NBRC 100828 / KAW 2/3): PTO1279, 2-dehydro-3-deoxy-D-gluconate/2-dehydro-3-deoxy-phosphogluconate aldolase (Q6KZI8; experimental; PMID:20023024)

Literature: PMID:20023024

These participants make up RHEA:46116: 2-dehydro-3-deoxy-D-galactonate = D-glyceraldehyde + pyruvate
Cross-references: KEGG R10616
